Organism: Bos taurus
Type: enzyme
General function: Involved in zinc ion binding
Specific function: Functions as a molecular adapter coordinating multiple protein-protein interactions at the focal adhesion complex and in the nucleus. Links various intracellular signaling modules to plasma membrane receptors and regulates the Wnt and TGFB signaling pathways. May also regulate SLC6A3 and SLC6A4 targeting to the plasma membrane hence regulating their activity. In the nucleus, functions as a nuclear receptor coactivator regulating glucocorticoid, androgen, mineralocorticoid and progesterone receptor transcriptional activity. May play a role in the processes of cell growth, proliferation, migration, differentiation and senescence. May have a zinc-dependent DNA-binding activity.

Pathways:
CXCR4 Signaling Pathway (SMP0120933)

Associated metabolites:
Progesterone

Protein: Transforming growth factor beta-1-induced transcript 1 protein (gene TGFB1I1, UniProt Q3MHZ4, BMDBP01631)